A KEGG ortholog group

Functional classification
  KEGG Orthology (KO) > Not Included in Pathway or Brite > Poorly characterized > Function unknown

The ortholog described above: uncharacterized protein
KEGG ortholog K09388

Genes in model organisms
  Bacillus subtilis subsp. subtilis 168: ywgA

Cross-references
  COG: COG3465
